Schematic depiction of the results and proposed hypothesis
Raf kinase inhibitor protein mediates myocardial fibrosis under conditions of enhanced myocardial oxidative stress. Andrey Kazakov, et al. Basic Res Cardiol. 2018;113(6):42. PMC6133069, Fig. 8

Schematic depiction of the results and proposed hypothesis. a In pressure-overloaded left-ventricular myocardium of WT N TAC mice Nnt is the dominant source of ROS and phospho-RKIP inhibits GRK2, preventing the down-regulation of AT1-receptor. TAC-induced production of AngII activates the AT1-Jak2-Fyn signaling cascade, leading to phosphorylation of Nrf2, its rapid translocation from the nucleus and degradation by proteasomes [, ]. The decreased nuclear content of Nrf2 diminishes the expression of antioxidant, cytoprotective ARE-genes. The enhanced myocardial ROS production leads to cell death and fibrosis. b Systemic RKIP-knockout in RKIP−/−N TAC leads to the activation of GRK2, which phosphorylates AT1-receptor, eliciting its internalization and degradation []. The downregulation of AT1-Jak2-Fyn signaling cascade inhibits nuclear export of Nrf2 []. The nuclear accumulation of Nrf2 enhances the expression of ARE-genes reducing myocardial ROS production, cardiac apoptosis, and fibrosis. c Due to the mutation of the Nnt gene, the inbred mouse strain C57BL/6 J is protected from oxidative stress and fibrosis in response to pressure overload []. In the pressure-overloaded myocardium of WT J TAC mice phospho-RKIP inhibits GRK2, preventing β2-adrenergic receptor (AR) repression. The catecholamines stimulate β2-AR, activating the protective β2-AR-Giα-PI3 K-AKT signaling pathway, thus preventing cardiac apoptosis and fibrosis [, ]. d Systemic RKIP-knockout in RKIP−/−J TAC mice enhances the activity of GRK2 that desensitizes β2-AR through phosphorylation at Ser 355/356, diminishing the activation of β2-AR-Giα-PI3 K-AKT signaling pathway [, ]. The reduced activation of the protective β2-Giα-PI3 K-AKT signaling pathway increases cardiac apoptosis and fibrosis despite the reduced oxidative stress in RKIP−/−J TAC mice

Possible Homo sapiens genes, matched automatically to the figure's text: GRK2, JAK2, FYN, NNT
